CEX1 (SGD:S000005638)
GO-CAM causal activity model. Organism: Saccharomyces cerevisiae S288C.

Annotated activities:
- CEX1 acts in tRNA export from nucleus [PMID 17203074]
- CEX1 has tRNA binding [PMID 17203074]
Other statements:
- CEX1 (located in cytoplasm) [PMID 17203074]
- CEX1 (part of nuclear pore) [PMID 17203074]